One subsystem of Moore2023 - Gloeocapsopsis dulcis model  (BioModels MODEL2303050001), a genome-scale metabolic model of Gloeocapsopsis dulcis: 1 reaction.
The model assigns no subsystems; reactions are grouped by the KEGG pathway of their KEGG reaction, so a group may be only a fragment of its pathway.

1. ATP:selenide, water phosphotransferase, EC 2.7.9.3
   H2O + ATP + Selenide => Phosphate + AMP + 2 H+ + Selenophosphate  (cytosol)

Subsystem: Selenocompound metabolism